Caption: Simplified model of the role of CCCs in the modulation of pain perception. The high NKCC1 to KCC activity ratio in dorsal root ganglia (DRG) primary sensory neurons sets the [Cl–]i at high levels (∼40 mM) (). Thus, in these cells, the ECl– is less negative than the Vm and stimulation of GABAAR located in their synaptic terminals by GABA released from terminals of inhibitory interneurons leads to Cl– efflux and primary afferent depolarization (PAD). PAD inhibits glutamate release preventing excitation of dorsal horn neurons. This mechanism is known as pre-synaptic inhibition. In contrast, dorsal horn neurons, like other CNS neurons, have a low [Cl–]i due in large part to a high KCC2 activity. Thus, GABA released from terminals of inhibitory interneurons stimulate GABAAR on the post-synaptic membranes of dorsal horn neurons and this leads to GABAAR mediated Cl– influx and hyperpolarization of the post synaptic membrane, reducing its excitability. This mechanism is known as post-synaptic inhibition. Pre- and post-synaptic inhibition are particularly important mechanisms for the modulation of spinal nociceptive processing, and thus, altered function of NKCC1 or KCC2 can lead to phenotypes of altered pain perception. Created with BioRender.com.
Paper: Physiological Processes Modulated by the Chloride-Sensitive WNK-SPAK/OSR1 Kinase Signaling Pathway and the Cation-Coupled Chloride Cotransporters. Adrián Rafael Murillo-de-Ozores, et al. Front Physiol. 2020;11:585907. PMC7606576, FIGURE 7
Pathway figure: Simplified model of the role of CCCs in the modulation of pain perception
